MNXR171392: reaction in the MetaNetX namespace

Reaction: diphosphate (MNXM11) + H(+) (MNXM1) + AMP (MNXM728294) + (indol-3-yl)butanoyl-L-glutamine (MNXM747056) = (indol-3-yl)butanoate (MNXM18664) + L-glutamine (MNXM37) + ATP (MNXM3)
Mass and charge balanced.
Compounds:
- diphosphate (MNXM11; chebi:33019), HO7P2, charge -3, SMILES [H]OP(=O)([O-])OP(=O)([O-])[O-]
- H(+) (MNXM1; mnx:PROTON), H, charge 1, SMILES [H+]
- AMP (MNXM728294; chebi:456215), C10H12N5O7P, charge -2, SMILES NC1=NC=NC2=C1N=CN2[C@@H]1O[C@H](COP(=O)([O-])[O-])[C@@H](O)[C@H]1O
- (indol-3-yl)butanoyl-L-glutamine (MNXM747056; chebi:143275), C17H20N3O4, charge -1, SMILES NC(=O)CC[C@H](NC(=O)CCCC1=CNC2=C1C=CC=C2)C(=O)[O-]
- (indol-3-yl)butanoate (MNXM18664; chebi:143274), C12H12NO2, charge -1, SMILES O=C([O-])CCCC1=CNC2=C1C=CC=C2
- L-glutamine (MNXM37; chebi:58359), C5H10N2O3, charge 0, SMILES NC(=O)CC[C@H]([NH3+])C(=O)[O-]
- ATP (MNXM3; chebi:30616), C10H12N5O13P3, charge -4, SMILES NC1=NC=NC2=C1N=CN2[C@@H]1O[C@H](COP(=O)([O-])OP(=O)([O-])OP(=O)([O-])[O-])[C@@H](O)[C@H]1O

The same reaction in each source database:
- Rhea 59864: (indol-3-yl)butanoate + L-glutamine + ATP = (indol-3-yl)butanoyl-L-glutamine + AMP + diphosphate + H(+)
